Ras-related C3 botulinum toxin substrate 2 (gene RAC2, UniProt P15153, HMDBP01788, locus 22q13.1); also called GX, Small G protein, p21-Rac2

Organism: Homo sapiens
EC: 3.6.5.2
Location: Cytoplasm
General function: Involved in GTP binding
Specific function: Plasma membrane-associated small GTPase which cycles between an active GTP-bound and inactive GDP-bound state. In active state binds to a variety of effector proteins to regulate cellular responses, such as secretory processes, phagocytose of apoptotic cells and epithelial cell polarization. Augments the production of reactive oxygen species (ROS) by NADPH oxidase
Domains: Ras (PF00071)

Associated metabolites:
Guanosine triphosphate; NADPH; Guanosine diphosphate; Guanosine monophosphate

Gene Ontology:
Component: intracellular; cell part
Function: nucleotide binding; binding; purine nucleotide binding; guanyl nucleotide binding; guanyl ribonucleotide binding; gtp binding
Process: regulation of cellular process; signal transduction; regulation of biological process; biological regulation; small gtpase mediated signal transduction; intracellular signal transduction

References:
PMID 15489334, PMID 19608861, PMID 10591208, PMID 16959974, PMID 15461802, PMID 2674130, PMID 1903399, PMID 10559471, PMID 8504089, PMID 10655614, PMID 1316893, PMID 1660188, PMID 1902092, PMID 10758162